A KEGG ortholog group

Diseases
- Charcot-Marie-Tooth disease (H00264)
- Hypertrophic cardiomyopathy (H00292)
- Dilated cardiomyopathy (H00294)
- Core neuroacanthocytosis syndromes (H00832)
- Huntington disease-like syndrome (H01243)
- Congenital myopathy (H01810)

Functional classification
- KEGG Orthology (KO) > Not Included in Pathway or Brite > Unclassified: signaling and cellular processes > Structural proteins

The ortholog described above: junctophilin
KEGG ortholog K19530
Symbol: JPH

Genes in model organisms
- Homo sapiens (human): JPH1, JPH2, JPH3, JPH4
- Mus musculus (house mouse): Jph4, Jph1, Jph3, Jph2
- Drosophila melanogaster (fruit fly): jp
- Caenorhabditis elegans (nematode): jph-1
- Rattus norvegicus (rat): Jph2, Jph1, Jph3, Jph4
- Danio rerio (zebrafish): jph1a, jph2, jph1b, jph3a, jph3b

References
- Takeshima H et al. Junctophilins: a novel family of junctional membrane complex proteins. Mol Cell 6:11-22 (2000) doi:10.1016/s1097-2765(00)00003-4
- Nishi M et al. Coexpression of junctophilin type 3 and type 4 in brain. Brain Res Mol Brain Res 118:102-10 (2003) doi:10.1016/s0169-328x(03)00341-3
- Landstrom AP et al. The junctophilin family of proteins: from bench to bedside. Trends Mol Med 20:353-62 (2014) doi:10.1016/j.molmed.2014.02.004
